Intersection of pathways controlling Wnt/Beta-catenin signaling and cadherin-mediated adhesion
Convergence of Wnt, β-Catenin, and Cadherin Pathways. W. James Nelson, et al. Science. ;303(5663):1483-1487. PMC3372896, Fig. 3

Intersection of pathways controlling Wnt/β-catenin signaling and cadherin-mediated adhesion. Connections between cadherin and Wnt/β-catenin signaling pathways are based on studies in tissue culture cells and in tissues, and some involve manipulations of protein levels and expression patterns (for details, see text). All possible intersections between these pathways and their outcomes are represented together as a map, although individual pathways are likely to occur only in specific physiological contexts. Pathways that activate are indicated by solid green, pathways that reduce activity are indicated in solid red, and indirect consequences of pathway activation or inactivation are indicated by dotted lines.

Candidate Homo sapiens genes, from OCR of the figure and alias matching: SMAD3, SMAD4, FGFR1, CAT, CTNNB1, EGF, FER, SRC
